Kinase: NEK2 (NIMA related kinase 2)
Species: Homo sapiens
Database: PhosphoSitePlus kinase-substrate dataset
Notation: residue and position, then seven residues on each side, with modifiable residues in lower case

Substrates (18):
- NPM1 (nucleophosmin 1): S88 MsVQPtVsLGGFEIt in Nucleoplasmin (in vivo); S70 EAMNyEGsPIkVtLA in Nucleoplasmin (in vivo)
- FANCA (FA complementation group A): T351 REWsFARtHPLLTsL in Fanconi_A_N (in vivo and in vitro)
- TERF1 (telomeric repeat binding factor 1): S114 AIIHGLSsLTACQLR in TRF (in vitro)
- CNTROB (centrobin, centriole duplication and spindle assembly protein): S41 VtsQLYAsLRLsRQA (in vivo); T35 NQVSSEVtsQLYAsL (in vivo); S36 QVSSEVtsQLYAsLR (in vivo); S45 LYAsLRLsRQAEATA (in vivo)
- CEP250 (centrosomal protein 250): S2417 ETRRLDEsLtQsLTs (in vitro); S2064 REQLLEksLAQRVQE (in vivo); S2421 LDEsLtQsLTsPGPV (in vitro)
- NEK2 (NIMA related kinase 2): S241 RRIPYRYsDELNEII in Pkinase (in vitro); S397 skENIMRsENsEsQL (in vitro); S428 QLRAQALsDIEkNYQ (in vitro); T170 ARILNHDtsFAktFV in Pkinase (in vitro); S171 RILNHDtsFAktFVG in Pkinase (in vitro); S402 MRsENsEsQLtsksK (in vitro); S356 ENLLkNYsLLkERkF (in vitro); T175 HDtsFAktFVGtPYY in Pkinase (in vitro); T179 FAktFVGtPYYMsPE in Pkinase (in vitro)
- EEF2 (eukaryotic translation elongation factor 2): S595 NVLCLsksPNkHNRL (in vitro)
- TP53 (tumor protein p53): S315 LPNNtsssPQPkkkP (in vivo and in vitro)
- YAP1 (Yes1 associated transcriptional regulator): T143 AVsPGtLtPtGVVsG (in vivo)
- DVL3 (dishevelled segment polarity protein 3): S643 sHHsLAssLRSHHTH in Dsh_C (in vivo and in vitro); S697 VPPELTAsrQsFRMA in Dsh_C (in vivo and in vitro); T15 YHLDGQEtPYLVKLP in DIX (in vivo and in vitro); S280 DGGIYIGsIMkGGAV in PDZ (in vivo and in vitro)
- OLA1 (Obg like ATPase 1): T124 CDGIFHLtRAFEDDD (in vivo)
- SGO1 (shugoshin 1): S14 LKKSFQDsLEDIkKR (in vivo and in vitro); S507 TDLCFLNsPIFKQKK (in vivo and in vitro)
- GAS2L1 (growth arrest specific 2 like 1): S352 HPRSRRysGDsDssA (in vivo and in vitro)
- TRIOBP (TRIO and F-actin binding protein): T221 RRKWFEAtDSRTPEV (in vitro)
- PPP1CC (protein phosphatase 1 catalytic subunit gamma): T307 EKKkPNAtRPVtPPR (in vitro); T318 tPPRGMItkQAkK__ (in vitro)
- NDC80 (NDC80 kinetochore complex component): S165 LGYPFALsKSSMYTV in Ndc80_HEC (in vivo and in vitro)
- CD274 (CD274 molecule): T194 EEKLFNVtsTLRINT in C2-set_2 (in vivo and in vitro); T210 TNEIFYCtFRRLDPE in C2-set_2 (in vivo and in vitro)
- LRRC45 (leucine rich repeat containing 45): S661 VLAYVQAsPVRtLsP (in vivo and in vitro)
